Reaction: UDP-D-glucuronate + G00158 <=> UDP + G00159
KEGG reaction R05931

[Equation]
UDP-D-glucuronate + G00158 <=> UDP + G00159

[Pathways]
Glycosaminoglycan biosynthesis - chondroitin sulfate / dermatan sulfate (map00532)
Metabolic pathways (map01100)

[Modules]
Glycosaminoglycan biosynthesis, chondroitin sulfate backbone (M00058)

[Enzymes]
N-acetylgalactosaminyl-proteoglycan 3-beta-glucuronosyltransferase (EC 2.4.1.226)

[Orthologs]
chondroitin polymerizing factor (CHPF, K00747): human CHPF
chondroitin polymerizing factor 2 (CHPF2, K03419): human CHPF2
chondroitin sulfate synthase (CHSY, K13499): human CHSY1, CHSY3
chondroitin synthase (fcbD, K13500)

[Cross-references]
RHEA: 23431 54999
